# CMP-N-acetylneuraminate + GD1a <=> CMP + GT1a
KEGG reaction R05943

Equation:
CMP-N-acetylneuraminate + GD1a <=> CMP + GT1a

Pathways:
* Glycosphingolipid biosynthesis - ganglio series (map00604)
* Metabolic pathways (map01100)

Enzymes:
* (EC 2.4.3.-)

Orthologs:
* alpha-N-acetyl-neuraminate alpha-2,8-sialyltransferase (sialyltransferase 8E) (ST8SIA5, K03369): human ST8SIA5

Comment:
* Siat8e
* Same as: R04660
